Possible Homo sapiens genes, matched automatically to the figure's text: ATM, ATR, SSB, RAD1, ATRIP, NES, FANCD2, E2F1, E2F2, E2F3, CDC25A, RAD51

Caption: Signaling pathways of ATM and ATRThe DNA damage response is activated by ATM, ATR, and DNA-PKcs. All three play central roles in DDR. The ATM-CHK2 and ATR-CHK1 signaling pathways activate the HRR. The ATM and ATR pathways can be activated respectively by DSBs and SSBs. ATM activation can be regulated by Tip60, MRN complex, ATR, and PP2A as well as Wip1. The activated ATM can further trigger the activation of CHK2, SMC-1, FANCD2, BRCA1, as well as H2AX. In addition, the activated CHK2 can phosphorylate Cdc25A and p53. The ATR pathway can be activated by ATRIP, TopBP1, claspin, and 9-1-1 complex. The activation of ATR leads to phosphorylation of various downstream targets such as CHK1, SMC-1, ATM, and p21. Furthermore, CHK1 can facilitate phosphorylation of Wee1, RAD51, Cdc25A, p65, and Rb
Paper: DNA damage response is hijacked by human papillomaviruses to complete their life cycle. Shi-yuan Hong. J Zhejiang Univ Sci B. 2017 Mar;18(3):215-232. PMC5369246, F1
Pathway figure: Signaling pathways of ATM and ATRThe DNA damage response is activated by ATM, ATR, and DNA-PKcs
